MNXR185009: reaction in the MetaNetX namespace

Reaction: 4alpha-carboxy-stigmasta-7,24(24(1))-dien-3beta-ol (MNXM10250) + 6 FERRICYTOCHROME-B5 (MNXM726595) + 4 H2O (WATER) = (Z)-24-ethylidenelophenol (MNXM1371337) + 6 FERROCYTOCHROME-B5 (MNXM726613) + 3 O2 (MNXM735438)
Not balanced or not checked.
Compounds:
- 4alpha-carboxy-stigmasta-7,24(24(1))-dien-3beta-ol (MNXM10250; chebi:142919), C30H47O3, charge -1, SMILES C/C=C(/CC[C@@H](C)[C@H]1CC[C@H]2C3=CC[C@H]4[C@H](C(=O)[O-])[C@@H](O)CC[C@]4(C)[C@H]3CC[C@]12C)C(C)C
- FERRICYTOCHROME-B5 (MNXM726595; seedM:cpd27029), C34H30FeN4O4*, charge -1, SMILES [*][Fe-]123N4C5=CC6=C(C=C)C(C)=C(C=C7C(C)=C(CCC(=O)[O-])C(=[N+]71)[CH+]C1=C(CCC(=O)[O-])C(C)=C(C=C4C(C=C)=C5C)N12)N63
- H2O (WATER; mnx:WATER), H2O, charge 0, SMILES [H]O[H]
- (Z)-24-ethylidenelophenol (MNXM1371337; chebi:33203), C30H50O, charge 0, SMILES C/C=C(/CC[C@@H](C)[C@H]1CC[C@H]2C3=CC[C@H]4[C@H](C)[C@@H](O)CC[C@]4(C)[C@H]3CC[C@]12C)C(C)C
- FERROCYTOCHROME-B5 (MNXM726613; seedM:cpd27031), C34H30FeN4O4*, charge -2, SMILES [*][Fe-2]123N4C5=CC6=C(C=C)C(C)=C(C=C7C(C)=C(CCC(=O)[O-])C(=[N+]71)[CH+]C1=C(CCC(=O)[O-])C(C)=C(C=C4C(C=C)=C5C)N12)N63
- O2 (MNXM735438; chebi:15379), O2, charge 0, SMILES O=O

The same reaction in each source database:
- ModelSEED rxn43182: 3 O2 + 5 H+ + 24-Ethylidene lophenol + 6 FERROCYTOCHROME-B5 = 4 H2O + 4alpha-carboxy-stigmasta-7,24(241)-dien-3beta-ol + 6 FERRICYTOCHROME-B5
